MNXR165182: reaction in the MetaNetX namespace

Reaction: UDP + H(+) + purpurea glycoside B = UDP-alpha-D-glucose + gitoxin
Mass and charge balanced.
EC numbers: 2.4.1

The same reaction in each source database:
- MetaCyc RXN-20974: UDP-alpha-D-glucose + gitoxin => purpurea glycoside B + UDP + H+
